3-methyl-2-oxobutanoate dehydrogenase (2-methylpropanoyl-transferring) (EC 1.2.4.4): catalytic mechanism

The branched-chain alpha-keto dehydrogenase complex catalyzes the overall conversion of alpha-keto acids to acyl-CoA and CO2. It is a multienzyme complex composed of 3 functional components: (E1) branched-chain alpha-keto acid decarboxylase or 2-oxoisovalerate dehydrogenase; (E2) lipoamide acyltransferase; (E3) lipoamide dehydrogenase. This entry represents E2, the lipoamide acyltransferase function, which is a thiamine diphposphate dependent reaction.
Reference protein: 2-oxoisovalerate dehydrogenase subunit alpha, mitochondrial, BCKDHA (P12694) of Homo sapiens (Human); 2-oxoisovalerate dehydrogenase subunit beta, mitochondrial, BCKDHB (P21953) of Homo sapiens (Human)
Reaction: 3-methyl-2-oxobutanoate (CHEBI:11851) + N(6)-[(R)-lipoyl]-L-lysine residue (CHEBI:83099) + hydron (CHEBI:15378) => carbon dioxide (CHEBI:16526) + N(6)-[(R)-S(8)-isobutyryldihydrolipoyl]-L-lysine residue (CHEBI:83142)

Mechanism proposal 1 (rating 3 of 3): Glu76' abstracts a proton from the N(1)a position of the thiamine diphosphate cofactor, inducing a proton transfer which activates the cofactor. The cofactor anion attacks at the substrate carbonyl, forming a tetrahedral intermediate. The tetrahedral anion intermediate removes the N(1) proton from the imine ring. This results in the deprotonation of Glu76'. His291 induces decarboxylation from the cofactor-substrate intermediate by abstracting a proton. The disulfide bridge of lipoamide E is broken by nucleophilic attack. His291 initiates the collapse of the intermediate with concomitant product formation. The thiamine diphosphate cofactor is regenerated by abstracting a proton from the positively charged imidazole ring of His291.
Step 1. Glu76' abstracts a proton from the N(1)a position of the thiamine diphosphate cofactor, inducing a proton transfer which activates the cofactor.
Step 2. The thiamine cofactor polarises the substrate carbonyl, increasing its reactivity towards the carbanion [PMID:10426958]. The cofactor anion attacks at the substrate carbonyl, forming a tetrahedral intermediate.
Step 3. The tetrahedral anion intermediate removes the N(1) proton from the imine ring. This results in the deprotonation of Glu76'.
Step 4. His291 induces decarboxylation from the cofactor-substrate intermediate by abstracting a proton. The presence of a proton acceptor close to the departing carboxyl group lowers the activation barrier associated with decarboxylation [PMID:10426958].
Step 5. The disulfide bridge of lipoamide E is broken by nucleophilic attack.
Step 6. His291 initiates the collapse of the intermediate with concomitant product formation.
Step 7. The thiamine diphosphate cofactor is regenerated by abstracting a proton from the positively charged imidazole ring of His291.
Chemical components: bimolecular nucleophilic addition, intermediate terminated, native state of cofactor regenerated, bimolecular elimination, overall product formed, bimolecular nucleophilic substitution, native state of enzyme regenerated, intermediate collapse, cofactor used, decarboxylation, overall reactant used, intermediate formation, proton transfer
References: Crystal structure of human branched-chain α-ketoacid dehydrogenase and the molecular basis of multienzyme complex deficiency in maple syrup urine disease (PMID:10745006); Roles of Amino Acid Residues Surrounding Phosphorylation Site 1 of Branched-chain -Ketoacid Dehydrogenase (BCKDH) in Catalysis and Phosphorylation Site Recognition by BCKDH Kinase (PMID:8537366); Crystal structure of 2-oxoisovalerate and dehydrogenase and the architecture of 2-oxo acid dehydrogenase multienzyme complexes. (PMID:10426958)

Catalytic residues:
- His336 (His291 in PDB 1dtw chain A, CATH 3.40.50.970): activator, hydrogen bond acceptor, hydrogen bond donor, proton acceptor, proton donor
- Ser337 (Ser292 in PDB 1dtw chain A, CATH 3.40.50.970): hydrogen bond acceptor, hydrogen bond donor
- Ser207 (Ser162 in PDB 1dtw chain A, CATH 3.40.50.970), main-C: hydrogen bond acceptor, steric role
- Glu121 (Glu76 in PDB 1dtw chain A, CATH 3.40.50.970): activator, hydrogen bond acceptor, hydrogen bond donor, proton acceptor, proton donor, steric role
